MNXR115544: N-oligosaccharide glycopeptidase

Reaction: N(4)-(N-acetyl-beta-D-glucosyl)-L-asparagine residue (MNXM11189) + H2O (WATER) = L-aspartic acid residue (MNXM12780) + N-acetyl-beta-D-glucosaminylamine (MNXM3313)
Mass and charge balanced.
Compounds:
- N(4)-(N-acetyl-beta-D-glucosyl)-L-asparagine residue (MNXM11189; chebi:132248), C12H19N3O7*2, charge 0, SMILES [*]N[C@@H](CC(=O)N[C@@H]1O[C@H](CO)[C@@H](O)[C@H](O)[C@H]1NC(C)=O)C([*])=O
- H2O (WATER; mnx:WATER), H2O, charge 0, SMILES [H]O[H]
- L-aspartic acid residue (MNXM12780; chebi:29958), C4H5NO3*2, charge 0, SMILES [*]N[C@@H](CC(=O)O)C([*])=O
- N-acetyl-beta-D-glucosaminylamine (MNXM3313; chebi:15947), C8H16N2O5, charge 0, SMILES CC(=O)N[C@@H]1[C@@H](O)[C@H](O)[C@@H](CO)O[C@H]1N
EC numbers: 3.5.1.52 (peptide-N(4)-(N-acetyl-beta-glucosaminyl)asparagine amidase)

The same reaction in each source database:
- MetaCyc 3.5.1.52-RXN: a [protein]-N4-(N-acetyl-beta-D-glucosaminyl)-L-asparagine + H2O => N-acetyl-beta-glucosaminylamine + a [protein]-L-aspartate + H+
- ModelSEED rxn18162 (N-oligosaccharide glycopeptidase; 3.5.1.52-RXN.c; Jack-bean glycopeptidase; N-glycanase; N-linked-glycopeptide-(N-acetyl-beta-D-glucosaminyl)-L-asparagine amidohydrolase; PNGase A; PNGase F; glycopeptidase; glycopeptide N-glycosidase; peptide-N4-(N-acetyl-beta-glucosaminyl)asparagine amidase): H2O + CPD-8541 = N-Acetyl-beta-D-glucosaminylamine + Protein-L-Aspartates
